Cellular response to anaerobic conditions in Saccharomyces cerevisiae S288C
Subsystem of yeast-GEM, a genome-scale metabolic model of Saccharomyces cerevisiae S288C, version 9.1.1. It holds 3 reactions and 2 genes.

1. soluble fumarate reductase (r_0455), EC 1.3.1.6
   FADH2 + fumarate ⇌ FAD + H+ + succinate  (cytoplasm)
   Genes: FRD1
   Evidence: PMID 22672422
   Note: model.S(601,351) curated (PR #222)

2. fumarate reductase (FMN) (r_1000), EC 1.3.1.6
   FMNH2 + fumarate ⇌ FMN + H+ + succinate  (cytoplasm)
   Genes: FRD1
   Evidence: PMID 22672422, 12393208
   Note: MetaNetX ID curated (PR #220) | alternative MetaNetX ID MNXR99636 (PR #220) | model.S(601,767) curated (PR #222)

3. succinate:NAD+ oxidoreductase (r_4264), EC 1.3.1.6
   fumarate + H+ + NADH → NAD + succinate  (mitochondrion)
   Genes: OSM1
   Note: added after new annotation (PR #142) | rxnDirection curated (PR #227)